Compound: 2-Ethylhexyl acrylate
KEGG compound C19420

[Properties]
- Formula: C11H20O2
- Exact mass: 184.1463
- Mol weight: 184.27

[Cross-references]
- CAS: 103-11-7
- PubChem: 124490092
